A compound

Properties:
* Formula: C5H12N2O2
* Exact mass: 132.0899
* Mol weight: 132.16

Reactions:
* L-Arginine + H2O <=> this compound + Urea (R00551, EC 3.5.3.1)
* L-Arginine + Glycine <=> this compound + Guanidinoacetate (R00565, EC 2.1.4.1)
* 2 Benzoyl-CoA + this compound <=> 2 CoA + N2,N5-Dibenzoyl-L-ornithine (R00664, EC 2.3.1.127)
* L-Citrulline + H2O <=> this compound + CO2 + Ammonia (R00665, EC 3.5.1.20)
* N5-(L-1-Carboxyethyl)-L-ornithine + NADP+ + H2O <=> this compound + Pyruvate + NADPH + H+ (R00666, EC 1.5.1.24)
* this compound + 2-Oxoglutarate <=> L-Glutamate 5-semialdehyde + L-Glutamate (R00667, EC 2.6.1.13)
* this compound + 2-Oxoglutarate <=> Delta1-Pyrroline-5-carboxylate + L-Glutamate + H2O (R00668, EC 2.6.1.13)
* N-Acetylornithine + H2O <=> Acetate + this compound (R00669, EC 3.5.1.14, 3.5.1.16)
* this compound <=> Putrescine + CO2 (R00670, EC 4.1.1.17)
* this compound <=> L-Proline + Ammonia (R00671, EC 4.3.1.12)
* this compound <=> D-Ornithine (R00672, EC 5.1.1.10, 5.1.1.12)
* this compound + 2-Oxo acid <=> L-Glutamate 5-semialdehyde + L-Amino acid (R01343, EC 2.6.1.13)
* Carbamoyl phosphate + this compound <=> Orthophosphate + L-Citrulline (R01398, EC 2.1.3.3)
* Taurine + L-Arginine <=> Taurocyamine + this compound (R01686, EC 2.1.4.1)
* L-Arginine + 4-Aminobutanoate <=> this compound + 4-Guanidinobutanoate (R01989, EC 2.1.4.1)
* N-Acetylornithine + L-Glutamate <=> this compound + N-Acetyl-L-glutamate (R02282, EC 2.3.1.35)
* L-Arginine + 1-Amino-1-deoxy-scyllo-inositol 4-phosphate <=> this compound + 1-Guanidino-1-deoxy-scyllo-inositol 4-phosphate (R03477, EC 2.1.4.2)
* N1-Amidinostreptamine 6-phosphate + L-Arginine <=> Streptidine 6-phosphate + this compound (R05547)
* N(omega)-Hydroxyarginine + H2O <=> this compound + Hydroxyurea (R10466, EC 3.5.3.25)
* this compound + NADPH + H+ + Oxygen <=> N5-Hydroxy-L-ornithine + NADP+ + H2O (R10789, EC 1.14.13.195, 1.14.13.196)
* this compound + NADH + H+ + Oxygen <=> N5-Hydroxy-L-ornithine + NAD+ + H2O (R10790, EC 1.14.13.196)
* LysW-L-ornithine + H2O <=> this compound + alpha-Aminoadipate carrier protein LysW (R10933, EC 3.5.1.132)
* this compound + (3R)-3-Hydroxyacyl-[acyl-carrier protein] <=> Lyso-ornithine lipid + Acyl-carrier protein (R11801, EC 2.3.2.30)
* L-Arginine + L-Lysine <=> this compound + Homoarginine (R12506, EC 2.1.4.3)
* L-Arginine + 2 H2O <=> this compound + CO2 + 2 Ammonia (R13308, EC 3.5.3.27)
* L-Arginine + L-Valine <=> N-Amidino-L-valine + this compound (R13429, EC 2.1.4.4)
* 2 L-Arginine <=> Nalpha-Amidino-L-arginine + this compound (R13430, EC 2.1.4.5)

Pathways:
* Arginine biosynthesis (map00220)
* Arginine and proline metabolism (map00330)
* D-Amino acid metabolism (map00470)
* Glutathione metabolism (map00480)
* Biosynthesis of various siderophores (map00975)
* Biosynthesis of various other secondary metabolites (map00997)
* Biosynthesis of various antibiotics (map00998)
* Biosynthesis of plant secondary metabolites (map01060)
* Biosynthesis of alkaloids derived from ornithine, lysine and nicotinic acid (map01064)
* Metabolic pathways (map01100)
* Biosynthesis of secondary metabolites (map01110)
* 2-Oxocarboxylic acid metabolism (map01210)
* Biosynthesis of amino acids (map01230)
* ABC transporters (map02010)
* Efferocytosis (map04148)

Modules:
* Ornithine biosynthesis, glutamate => ornithine (M00028)
* Urea cycle (M00029)
* Polyamine biosynthesis, arginine => ornithine => putrescine (M00134)
* Ornithine biosynthesis, mediated by LysW, glutamate => ornithine (M00763)
* Cycloserine biosynthesis, arginine/serine => cycloserine (M00785)
* Arginine biosynthesis, ornithine => arginine (M00844)
* Staphyloferrin A biosynthesis, L-ornithine => staphyloferrin A (M00876)
* Proline metabolism (M00972)
* Rhizoferrin biosynthesis, ornithine + citrate => rhizoferrin (M01057)

Networks:
* Urea cycle (nt06010)
* Glycine, serine and arginine metabolism (nt06033)
* Efferocytosis (nt06535)

Classification:
* Compounds with biological roles > Peptides > Amino acids > Other amino acids

Name of this compound: L-Ornithine
KEGG compound C00077
Also called: (S)-2,5-Diaminovaleric acid; (S)-2,5-Diaminopentanoic acid; (S)-2,5-Diaminopentanoate

Comment:
* Same as: D08302

Cross-references:
* CAS: 70-26-8
* PubChem: 3377
* ChEBI: 15729
* KNApSAcK: C00001384
* PDB-CCD: ORN[PDBj]
* J-GLOBAL: J9.177D
